Putative triosephosphate isomerase (gene (REFSEQ) TRIOSEPHOSPHATE ISOMERASE, UniProt P0CL22, HMDBP13302); also called TIM, Triose-phosphate isomerase

Organism: Coccidioides immitis RS
EC: 5.3.1.1
Domains: TIM (PF00121)

Pathways:
Biosynthesis of amino acids (map01230); Biosynthesis of secondary metabolites (map01110); Carbon metabolism (map01200); Fructose and mannose metabolism (map00051); gluconeogenesis; glycolysis; Glycolysis / Gluconeogenesis (map00010); Inositol phosphate metabolism (map00562)

Gene Ontology:
Biological process: gluconeogenesis; glycolysis
Cellular component: cytoplasm
Molecular function: triose-phosphate isomerase activity

References:
PMID 19717792, PMID 20516208